# vomilenine reductase
KEGG ortholog K27777
Symbol: VR
EC: 1.5.1.32

[Reactions catalysed]
1,2-Dihydrovomilenine + NADP+ <=> Vomilenine + NADPH + H+ (R05878)

[Pathways]
Indole alkaloid biosynthesis (map00901)
Metabolic pathways (map01100)
Biosynthesis of secondary metabolites (map01110)

[Modules]
Ajmaline biosynthesis, geissoschizine => ajmaline (M00979)

[Functional classification]
Enzymes > 1. Oxidoreductases > 1.5  Acting on the CH-NH group of donors > 1.5.1  With NAD+ or NADP+ as acceptor > 1.5.1.32  vomilenine reductase

[Cross-references]
GO: 0050624

[References]
Guo J et al. De novo biosynthesis of antiarrhythmic alkaloid ajmaline. Nat Commun 15:457 (2024) doi:10.1038/s41467-024-44797-z
